Reaction: ATP + Amikacin <-> ADP + Amikacin phosphate (SABIO-RK)
MetaNetX Reaction: MNXR130341

Enterococcus faecalis: Phosphotransferases with an alcohol group as acceptor (EC 2.7.1), aacA-aphD (P0A0C2). Source: Prodigious substrate specificity of AAC(6')-APH(2''), an aminoglycoside antibiotic resistance determinant in enterococci and staphylococci (PMID 10021417).
  - ATP + Amikacin => ADP + Amikacin phosphate; rate law Michaelis-Menten; recombinant; pH 8; kcat/Km(Amikacin) 1000 M^-1 s^-1, concentration(unknown compound) 0.02 mg/ml, concentration(ATP) 0.001 M, Km(Amikacin) 0.000158 ± 3.3e-05 M, kcat 0.16 ± 0.01 s^-1